EC 1.5.1.3: dihydrofolate reductase (BRENDA) (part 17 of 34)
Reaction: 5,6,7,8-tetrahydrofolate + NADP+ = 7,8-dihydrofolate + NADPH + H+

IC50 (continued):
- 0.00021 mM for 2,4-diamino-5-[3-(3-methoxy-5-(4-tertbutylphenyl)phenyl)but-1-ynyl]-6-methylpyrimidine; Homo sapiens [Liu 2009]
- 0.00021 mM for 3-([(2,4-diamino-5-methylpyrido[2,3-d]pyrimidin-6-yl)methyl]amino)-4-(2,5-dimethoxyethoxy)phenol; Mycobacterium tuberculosis [da Cunha 2008]
- 0.00021 mM for N-[4-[(2,4-diamino-5-methyl-7H-pyrrolo[2,3-d]pyrimidin-6-yl)sulfanyl]benzoyl]glutamic acid (pH and temperature not specified in the publication); Homo sapiens [Garro Martinez 2017]
- 0.00021 mM for N7-ethyl-N7-[1-(4-methylnaphthalen-1-yl)ethyl]pyrimido[4,5-d]pyrimidine-2,4,7-triamine (pH 7.0, 37°C); Escherichia coli [Banjanac 2009]
- 0.000222 mM for 3-((3-[(2,4-diaminopyrimidin-5-yl)methyl]-4-methoxyphenoxy)methyl)benzoic acid (pH 7.0); Trypanosoma cruzi [Schormann 2008]
- 0.00023 mM for pemetrexed (pH 7.0, 37°C); Escherichia coli [Gangjee 2009b]
- 0.00024 mM for 6-[[(3,4,5-trimethoxyphenyl)amino]methyl]pyrido[2,3-d]pyrimidine-2,4-diamine; Mycobacterium avium [Bag 2009]
- 0.00025 mM for methotrexate (His-tagged enzyme, pH 7.5, 37°C); Halalkalibacterium halodurans [Redecke 2007]
- 0.000256 mM for cycloguanil (pH 10.5, 22°C); Trypanosoma brucei brucei [Tassone 2021]
- 0.00027 mM for 2-amino-5-(4-bromobenzyl)-6-methyl-3,5-dihydro-4H-pyrrolo[3,2-d]pyrimidin-4-one; Toxoplasma gondii [Gangjee 2008b]
- 0.00027 mM for 5-[3-(2,5-dimethoxyphenyl)prop-1-yn-1-yl]-6-methylpyrimidine-2,4-diamine (pH 7.0, 25°C, wild-type enzyme); Staphylococcus aureus [Frey 2009]
- 0.00027 mM for 5-[3-(2,5-dimethoxyphenyl)prop-1-yn-1-yl]pyrimidine-2,4-diamine (pH 7.0, 25°C, wild-type enzyme); Staphylococcus aureus [Frey 2009]
- 0.00027 mM for N7-[1-(1-benzothiophen-3-yl)ethyl]-N7-(cyclopropylmethyl)pyrimido[4,5-d]pyrimidine-2,4,7-triamine (pH 7.0, 37°C); Escherichia coli [Banjanac 2009]
- 0.00029 mM for 2,4-diamino-5-[3-(3,4,5-trimethoxyphenyl)pent-1-ynyl]-6-methylpyrimidine; Homo sapiens [Liu 2009]
- 0.0003 mM for 2-[(5,7-diaminopyrimido[4,5-d]pyrimidin-2-yl)(1-[tricyclo[4.4.0.02,5]deca-1(10),2(5),6,8-tetraen-8-yl]ethyl)amino]ethanol (pH 7.0, 37°C); Escherichia coli [Banjanac 2009]
- 0.0003 mM for 2-amino-6-methyl-5-[4-(trifluoromethoxy)benzyl]-3,5-dihydro-4H-pyrrolo[3,2-d]pyrimidin-4-one; Toxoplasma gondii [Gangjee 2008b]
- 0.0003 mM for methyl 4-([(2,4-diaminopteridin-6-yl)methyl](methyl)amino)benzoate (pH 7.0, 37°C); Homo sapiens [Banjanac 2009]
- 0.00031 mM for 6-p-tolylsulfanyl-quinazoline-2,4-diamine (IC50: 310 nM, 0.03 mM 7,8-dihydrofolate); Escherichia coli [Zolli-Juran 2003]
- 0.00031 mM for methotrexate (wild-type, pH 7.5, 37°C); Halalkalibacterium halodurans [Redecke 2007]
- 0.00031 mM for N6-(2,5-dimethoxybenzyl)pyrido[2,3-d]pyrimidine-2,4,6-triamine; Toxoplasma gondii [Gangjee 2008d]
- 0.00032 mM for N-(4-chloro-2-cyanophenyl)imidodicarbonimidic diamide (IC50: 320 nM, 0.03 mM 7,8-dihydrofolate); Escherichia coli [Zolli-Juran 2003]
- 0.00033 mM for 2-amino-6-methyl-5-(4-nitrobenzyl)-3,5-dihydro-4H-pyrrolo[3,2-d]pyrimidin-4-one; Toxoplasma gondii [Gangjee 2008b]
- 0.00033 mM for 6-ethyl-5-[3-[2-methoxy-5-(pyridin-4-yl)phenyl]prop-1-yn-1-yl]pyrimidine-2,4-diamine (pH 7.0, 22°C); Homo sapiens [Lamb 2014]
- 0.00033 mM for methotrexate (mutant V115C, pH 7.6, 23°C); Homo sapiens [Fossati 2008]
- 0.00034 mM for trimethoprim (pH 7.0, 37°C); Homo sapiens [Gangjee 2009b]
- 0.00035 mM for 2-amino-5-(4-chlorobenzyl)-6-methyl-3,5-dihydro-4H-pyrrolo[3,2-d]pyrimidin-4-one; Toxoplasma gondii [Gangjee 2008b]
- 0.000356 mM for 4-(5-[(2,4-diamino-6-quinazolinyl)methyl]amino-2-methoxyphenoxy) butanoic acid (pH 7.3, 22.6°C); Homo sapiens [Schormann 2010]
- 0.00036 mM for 2,4-diamino-5-(3-phenylprop-1-ynyl)-6-ethylpyrimidine (pH 7.0, 25°C); Homo sapiens [Beierlein 2008]
- 0.0004 mM for 6-methyl-5-[3-(3,4,5-trimethoxyphenyl)prop-1-yn-1-yl]pyrimidine-2,4-diamine; Homo sapiens [Liu 2009]
- 0.0004 mM for N7-(prop-2-en-1-yl)-N7-(1-(naphthalen-1-yl)ethyl)pyrimido[4,5-d]pyrimidine-2,4,7-triamine (pH 7.0, 37°C); Escherichia coli [Banjanac 2009]
- 0.00041 mM for 5-[3-(2-methoxy-2',6'-dimethylbiphenyl-4-yl)but-1-yn-1-yl]-6-methylpyrimidine-2,4-diamine (pH 7.0, 25°C, wild-type enzyme); Staphylococcus aureus [Frey 2009]
- 0.00041 mM for 5-[3-(5-methoxy-4'-methylbiphenyl-3-yl)but-1-yn-1-yl]-6-methylpyrimidine-2,4-diamine (pH 7.0, 25°C, wild-type enzyme); Staphylococcus aureus [Frey 2009]
- 0.000422 mM for 5-(5-[[(2,4-diamino-6-quinazolinyl)methyl](propyl)amino]-2-methoxyphenoxy) pentanoate (pH 7, 22.6°C); Trypanosoma cruzi [Schormann 2010]
- 0.00043 mM for pemetrexed (pH 7.0, 37°C); Toxoplasma gondii [Gangjee 2009b]
- 0.00043 mM for permetrexed; Toxoplasma gondii [Gangjee 2008c]
- 0.00046 mM for pemetrexed (37°C); Toxoplasma gondii [Gangjee 2008a]
- 0.00047 mM for methotrexate (mutant F31P/Q35E, pH 7.6, 23°C); Homo sapiens [Volpato 2007]
- 0.00047 mM for methotrexate (mutant F31P/Q35H, pH 7.6, 23°C); Homo sapiens [Volpato 2007]
- 0.00048 mM for trimethoprim (wild-type, pH 7.0, 25°C); Streptococcus pneumoniae [Lee 2010]
- 0.0005 mM for 5-[3-(2-methoxy-2'-methylbiphenyl-4-yl)but-1-yn-1-yl]-6-methylpyrimidine-2,4-diamine (pH 7.0, 25°C, wild-type enzyme); Staphylococcus aureus [Frey 2009]
- 0.0005 mM for 6-(([4-chlorotricyclo[4.4.0.02,5]deca-1(10),2(5),6,8-tetraen-7-yl]amino)methyl)pteridine-2,4-diamine (pH 7.0, 37°C); Homo sapiens [Banjanac 2009]
- 0.0005 mM for 6-([tricyclo[4.4.0.02,5]deca-1(10),2(5),6,8-tetraen-7-ylamino]methyl)pteridine-2,4-diamine (pH 7.0, 37°C); Homo sapiens [Banjanac 2009]
- 0.00055 mM for 5-[3-(2,5-dimethoxyphenyl)prop-1-yn-1-yl]-6-propylpyrimidine-2,4-diamine (pH 7.0, 25°C, mutant F98Y); Staphylococcus aureus [Frey 2009]
- 0.00055 mM for 5-methoxy-6-[[(3,4,5-trimethoxyphenyl)amino]methyl]pyrido[2,3-d]pyrimidine-2,4-diamine; Mycobacterium avium [Bag 2009]
- 0.00055 mM for methotrexate (mutant F31R/F34A/Q35N, pH 7.6, 23°C); Homo sapiens [Volpato 2007]
- 0.00056 mM for 2-amino-6-methyl-5-[(4-nitrophenyl)sulfanyl]thieno[2,3-d]pyrimidin-4(3H)-one; Homo sapiens [Gangjee 2008c]
- 0.00057 mM for methotrexate (mutant F31G/Q35N, pH 7.6, 23°C); Homo sapiens [Volpato 2007]
- 0.0006 mM for 5-[3-(5-methoxy-4'-methylbiphenyl-3-yl)but-1-yn-1-yl]-6-methylpyrimidine-2,4-diamine (pH and temperature not specified in the publication); [Candida] glabrata [Paulsen 2013]
- 0.0006 mM for 6-(([4-chlorotricyclo[4.4.0.02,5]deca-1(10),2(5),6,8-tetraen-7-yl]amino)methyl)pteridine-2,4-diamine (pH 7.0, 37°C); Escherichia coli [Banjanac 2009]
- 0.0006 mM for 6-([butyl(phenyl)amino]methyl)pteridine-2,4-diamine (pH 7.0, 37°C); Escherichia coli [Banjanac 2009]
- 0.0006 mM for N-[4-[[2-[(2,4-diaminopyrimidin-5-yl)amino]ethyl](methyl)amino]benzoyl]glutamic acid (pH and temperature not specified in the publication); Homo sapiens [Garro Martinez 2017]
- 0.0006 mM for N7-(cyclopropylmethyl)-N7-(1-(naphthalen-1-yl)ethyl)pyrimido[4,5-d]pyrimidine-2,4,7-triamine (pH 7.0, 37°C); Escherichia coli [Banjanac 2009]
- 0.00066 mM for 6-(4-trifluoromethyl-phenoxy)-quinazoline-2,4-diamine (IC50: 660 nM, 0.03 mM 7,8-dihydrofolate); Escherichia coli [Zolli-Juran 2003]
- 0.00067 mM for 5-[3-(2,5-dimethoxyphenyl)prop-1-yn-1-yl]-6-ethylpyrimidine-2,4-diamine (pH 7.0, 25°C, mutant F98Y); Staphylococcus aureus [Frey 2009]
- 0.00068 mM for WR99210 (mutant N51I/C59R/N108T/I164L, pH 7.0); Plasmodium falciparum [Japrung 2007]
- 0.0007 mM for N7-methyl-N7-[1-(quinolin-4-yl)ethyl]pyrimido[4,5-d]pyrimidine-2,4,7-triamine (pH 7.0, 37°C); Escherichia coli [Banjanac 2009]
- 0.00073 mM for 5-[3-methoxy-3-(3,4,5-trimethoxyphenyl)prop-1-yn-1-yl]-6-methylpyrimidine-2,4-diamine (pH 7.0, 25°C, wild-type enzyme); Staphylococcus aureus [Frey 2009]
- 0.00075 mM for 2,4-diamino-5-[3-(3-methoxy-5-(2-methylphenyl)phenyl)but-1-ynyl]-6-methylpyrimidine; Homo sapiens [Liu 2009]
- 0.00075 mM for 5-[3-(5-methoxy-3',5'-dimethyl[1,1'-biphenyl]-3-yl)but-1-yn-1-yl]-6-methylpyrimidine-2,4-diamine (pH 7.0, 22°C); Homo sapiens [Lamb 2014]
- 0.00075 mM for 6-methyl-5-[3-methyl-3-(3,4,5-trimethoxyphenyl)but-1-yn-1-yl]pyrimidine-2,4-diamine (pH 7.0, 25°C, mutant F98Y); Staphylococcus aureus [Frey 2009]
- 0.00075 mM for pemetrexed (wild-type, pH 7.6, 23°C); Homo sapiens [Fossati 2008]
- 0.00077 mM for 5-[3-(2-methoxybiphenyl-4-yl)but-1-yn-1-yl]-6-methylpyrimidine-2,4-diamine (pH 7.0, 25°C, mutant F98Y); Staphylococcus aureus [Frey 2009]
- 0.00079 mM for 6,7-dimethyl-5,6,7,8-tetrahydro-quinazoline-2,4-diamine (IC50: 790 nM, 0.03 mM 7,8-dihydrofolate); Escherichia coli [Zolli-Juran 2003]
- 0.0008 mM for N7-[3-(2-methyl-4H-imidazol-4-yl)propyl]-N7-(1-(naphthalen-1-yl)ethyl)pyrimido[4,5-d]pyrimidine-2,4,7-triamine (pH 7.0, 37°C); Escherichia coli [Banjanac 2009]
- 0.00084 mM for 5-((10,11-dihydro-5H-dibenzo[b,f]azepin-5-yl)methyl)-pyrimidine-2,4-diamine (37°C, pH not specified in the publication); Pneumocystis carinii [Bag 2010]
- 0.00085 mM for N7-methyl-N7-[1-(4-methylnaphthalen-1-yl)ethyl]pyrimido[4,5-d]pyrimidine-2,4,7-triamine (pH 7.0, 37°C); Homo sapiens [Banjanac 2009]
- 0.00087 mM for pyrimethamine (mutant N51I/C59R/S108N/I164L/D187A, pH 7.0); Plasmodium falciparum [Japrung 2007]
- 0.00088 mM for 5-((methyl(naphthalen-1-yl)amino)methyl)pyrimidine-2,4-diamine (37°C, pH not specified in the publication); Mycobacterium avium [Bag 2010]
- 0.00088 mM for 6-([phenyl(propan-2-yl)amino]methyl)pteridine-2,4-diamine (pH 7.0, 37°C); Homo sapiens, Escherichia coli [Banjanac 2009]
- 0.00088 mM for N7-benzyl-N7-(1-(naphthalen-1-yl)ethyl)pyrimido[4,5-d]pyrimidine-2,4,7-triamine (pH 7.0, 37°C); Escherichia coli [Banjanac 2009]
- 0.00089 mM for 2,4-diamino-5-(3-(2,5-dimethoxyphenyl)prop-1-ynyl)-6-ethylpyrimidine (pH 7.0, 25°C); Bacillus anthracis [Beierlein 2009]
- 0.00089 mM for 2,4-diamino-5-[3-(2,5-dimethoxyphenyl)prop-1-ynyl]-6-ethylpyrimidine (pH 7.0, 25°C); Bacillus anthracis [Beierlein 2008]
- 0.00092 mM for WR99210 (mutant N51I/C59R/S108N/I164L/I150V/N182I/N201D, pH 7.0); Plasmodium falciparum [Japrung 2007]
- 0.00093 mM for 3-((5,7-diaminopyrimido[4,5-d]pyrimidin-2-yl)(1-(naphthalen-1-yl)ethyl)amino)propanoic acid (pH 7.0, 37°C); Escherichia coli [Banjanac 2009]
- 0.00093 mM for methotrexate (mutant F31S/Q35E, pH 7.6, 23°C); Homo sapiens [Volpato 2007]
- 0.00094 mM for 2,4-diamino-5-[3-(3,4,5-trimethoxyphenyl)prop-1-ynyl]-6-ethylpyrimidine (pH 7.0, 25°C); Bacillus anthracis [Beierlein 2008]
- 0.00096 mM for 5-[3-(5-methoxy-4'-methylbiphenyl-3-yl)but-1-yn-1-yl]-6-methylpyrimidine-2,4-diamine (pH 7.0, 25°C, mutant F98Y); Staphylococcus aureus [Frey 2009]
- 0.00096 mM for N7-(1-(naphthalen-1-yl)ethyl)-N7-propylpyrimido[4,5-d]pyrimidine-2,4,7-triamine (pH 7.0, 37°C); Escherichia coli [Banjanac 2009]
- 0.00098 mM for N7-[1-(2-ethoxynaphthalen-1-yl)ethyl]-N7-methylpyrimido[4,5-d]pyrimidine-2,4,7-triamine (pH 7.0, 37°C); Homo sapiens [Banjanac 2009]
- 0.001 mM for N7-(2-ethoxyethyl)-N7-(1-(naphthalen-1-yl)ethyl)pyrimido[4,5-d]pyrimidine-2,4,7-triamine (pH 7.0, 37°C); Escherichia coli [Banjanac 2009]
- 0.001 mM for N7-[1-(1-benzothiophen-3-yl)ethyl]-N7-(cyclopropylmethyl)pyrimido[4,5-d]pyrimidine-2,4,7-triamine (pH 7.0, 37°C); Homo sapiens [Banjanac 2009]
- 0.001 mM for N7-ethyl-N7-[1-(4-methylnaphthalen-1-yl)ethyl]pyrimido[4,5-d]pyrimidine-2,4,7-triamine (pH 7.0, 37°C); Homo sapiens [Banjanac 2009]
- 0.001 mM for pemetrexed (mutant V115A, pH 7.6, 23°C); Homo sapiens [Fossati 2008]
- 0.00103 mM for N7-[2-(4-fluorophenyl)ethyl]-N7-(1-(naphthalen-1-yl)ethyl)pyrimido[4,5-d]pyrimidine-2,4,7-triamine (pH 7.0, 37°C); Escherichia coli [Banjanac 2009]
- 0.0011 mM for 3-(2,4-diamino-6-methylpyrimidin-5-yl)-1-(3,4,5-trimethoxyphenyl)prop-2-yn-1-ol (pH 7.0, 25°C, wild-type enzyme); Staphylococcus aureus [Frey 2009]
- 0.0011 mM for N7-[1-(2-ethoxynaphthalen-1-yl)ethyl]-N7-methylpyrimido[4,5-d]pyrimidine-2,4,7-triamine (pH 7.0, 37°C); Escherichia coli [Banjanac 2009]
- 0.00115 mM for 4-[4-[3-(4,6-diamino-2,2-dimethyl-1,3,5-triazin-1-yl)phenyl]butyl]benzenesulfonyl fluoride (pH 7.3, 22°C); Escherichia coli [Srinivasan 2015a]
- 0.00118 mM for 2,4-diamino-5-[3-(2,5-dimethoxyphenyl)prop-1-ynyl]-6-npropylpyrimidine (pH 7.0, 25°C); Homo sapiens [Beierlein 2008]
- 0.0012 mM for 2-amino-6-methyl-5-[(4-nitrophenyl)sulfanyl]thieno[2,3-d]pyrimidin-4(3H)-one; Escherichia coli [Gangjee 2008c]
- 0.0012 mM for 6-[[(3,4-dimethoxyphenyl)amino]methyl]-5-(methoxymethyl)pyrido[2,3-d]pyrimidine-2,4-diamine; Mycobacterium avium [Bag 2009]
- 0.0012 mM for 6-methyl-5-[3-(3,4,5-trimethoxyphenyl)but-1-yn-1-yl]pyrimidine-2,4-diamine (pH 7.0, 25°C, mutant F98Y); Staphylococcus aureus [Frey 2009]
- 0.00122 mM for 5-[3-methoxy-3-(3,4,5-trimethoxyphenyl)prop-1-yn-1-yl]-6-methylpyrimidine-2,4-diamine; Homo sapiens [Liu 2009]
- 0.001255 mM for 7-[5-[(2,4-diaminopyrimidin-5-yl)methyl]-2,3-dimethoxyphenyl]hept-6-ynoic acid (pH 7.0); Homo sapiens [Schormann 2008]
- 0.00128 mM for 2,4-diamino-5-[3-(2,5-dimethoxyphenyl)prop-1-ynyl]-6-ethylpyrimidine (pH 7.0, 25°C); Homo sapiens [Beierlein 2008]
- 0.0013 mM for 2,4-diamino-5-[3-(2,5-dimethoxyphenyl)prop-1-ynyl]-6-methylpyrimidine (pH 7.0, 25°C); Homo sapiens, Bacillus anthracis [Beierlein 2008]
- 0.0013 mM for 2,4-diamino-5-[3-(3-methoxy-5-(2,6-dimethylphenyl)phenyl)but-1-ynyl]-6-methylpyrimidine; Homo sapiens [Liu 2009]
- 0.0013 mM for 4-(2-(4-((2,4-diaminopteridin-6-yl)methylamino)benzamido)ethyl) benzenesulfonic acid (30°C, pH not specified in the publication); Lacticaseibacillus casei [Marques 2010]
- 0.0013 mM for 5-[3-(2,5-dimethoxyphenyl)prop-1-yn-1-yl]-6-methylpyrimidine-2,4-diamine (pH 7.0, 25°C, mutant F98Y); Staphylococcus aureus [Frey 2009]
- 0.0013 mM for 6-ethyl-5-[3-[3-methoxy-5-(pyridin-4-yl)phenyl]but-1-yn-1-yl]pyrimidine-2,4-diamine (pH 7.0, 22°C); Homo sapiens [Lamb 2014]
- 0.0013 mM for N-[3-[[2-[(2,4-diaminopyrimidin-5-yl)amino]ethyl](methyl)amino]prop-2-ynoyl]glutamic acid (pH and temperature not specified in the publication); Homo sapiens [Garro Martinez 2017]
- 0.001338 mM for 5-(5-[[(2,4-diamino-6-quinazolinyl)methyl](propyl)amino]-2-methoxyphenoxy) pentanoate (pH 7.3, 22.6°C); Homo sapiens [Schormann 2010]
- 0.00138 mM for 6-methyl-5-[3-(3,4,5-trimethoxyphenyl)but-1-yn-1-yl]pyrimidine-2,4-diamine; Homo sapiens [Liu 2009]
- 0.0014 mM for 2,4-diamino-5-[3-(3-methoxy-5-(3,5-dimethylphenyl)phenyl)but-1-ynyl]-6-methylpyrimidine; Homo sapiens [Liu 2009]
- 0.0014 mM for 2,4-diamino-5-[3-(3-methoxy-5-(6-methylphenyl)phenyl)but-1-ynyl]-6-methylpyrimidine; Homo sapiens [Liu 2009]
- 0.0014 mM for 5-ethyl-6-[(quinolin-8-yl)sulfanyl]-7H-pyrrolo[2,3-d]pyrimidine-2,4-diamine (pH and temperature not specified in the publication); Homo sapiens [Garro Martinez 2017]
- 0.0014 mM for 6-[(2,4-dichlorophenyl)sulfanyl]-5-ethyl-7H-pyrrolo[2,3-d]pyrimidine-2,4-diamine (pH and temperature not specified in the publication); Homo sapiens [Garro Martinez 2017]
- 0.00142 mM for 5-[3-(2-methoxy-2'-methylbiphenyl-4-yl)but-1-yn-1-yl]-6-methylpyrimidine-2,4-diamine (pH 7.0, 25°C, mutant F98Y); Staphylococcus aureus [Frey 2009]
- 0.0015 mM for 2-amino-5-[(4-chlorophenyl)sulfanyl]-6-methylthieno[2,3-d]pyrimidin-4(3H)-one; Homo sapiens [Gangjee 2008c]
- 0.0015 mM for 6-[[(4-chlorophenyl)amino]methyl]-5-methoxypyrido[2,3-d]pyrimidine-2,4-diamine; Mycobacterium avium [Bag 2009]
- 0.0015 mM for methotrexate (pH 6.0, 28°C, recombinant enzyme); Leishmania braziliensis [Osorio 2013]
- 0.0016 mM for 5-((10,11-dihydro-5H-dibenzo[b,f]azepin-5-yl)methyl)-pyrimidine-2,4-diamine (37°C, pH not specified in the publication); Rattus norvegicus [Bag 2010]
- 0.0016 mM for 6-([phenyl(propyl)amino]methyl)pteridine-2,4-diamine (pH 7.0, 37°C); Homo sapiens [Banjanac 2009]
- 0.0016 mM for N-[4-[[(2E)-2-[(2,4-diaminopyrimidin-5-yl)imino]ethyl](methyl)amino]benzoyl]glutamic acid (pH and temperature not specified in the publication); Homo sapiens [Garro Martinez 2017]
- 0.0017 mM for 2,4-diamino-5-[3-(2,5-dimethoxyphenyl)prop-1-ynyl]pyrimidine (pH 7.0, 25°C); Bacillus anthracis [Beierlein 2008]
- 0.0017 mM for 2-(2-((5,7-diaminopyrimido[4,5-d]pyrimidin-2-yl)(1-(naphthalen-1-yl)ethyl)amino)ethoxy)ethanol (pH 7.0, 37°C); Escherichia coli [Banjanac 2009]
- 0.0017 mM for 5-[3-(5-methoxy[1,1'-biphenyl]-3-yl)but-1-yn-1-yl]-6-methylpyrimidine-2,4-diamine (pH 7.0, 22°C); Homo sapiens [Lamb 2014]
- 0.0017 mM for 5-[3-(5-methoxybiphenyl-3-yl)but-1-yn-1-yl]-6-methylpyrimidine-2,4-diamine; Homo sapiens [Liu 2009]
- 0.0017 mM for 6-([butyl(phenyl)amino]methyl)pteridine-2,4-diamine (pH 7.0, 37°C); Homo sapiens [Banjanac 2009]
- 0.0017 mM for trimethoprim (pH 7.0, 25°C, mutant F98Y); Staphylococcus aureus [Frey 2009]
- 0.0018 mM for 4-(((2,4-diaminopteridin-6-yl)methyl)(methyl)amino)-N-(4-sulfamoylphenethyl)-benzamide (30°C, pH not specified in the publication); Lacticaseibacillus casei [Marques 2010]
- 0.00182 mM for pyrimethamine (mutant N51I/C59R/N108T/I164L, pH 7.0); Plasmodium falciparum [Japrung 2007]
- 0.00184 mM for 4-[6-[4-(4,6-diamino-2,2-dimethyl-1,3,5-triazin-1-yl)phenyl]hexyl]benzenesulfonyl fluoride (pH 7.3, 22°C); Escherichia coli [Srinivasan 2015a]
- 0.00184 mM for N7-butyl-N7-(1-(naphthalen-1-yl)ethyl)pyrimido[4,5-d]pyrimidine-2,4,7-triamine (pH 7.0, 37°C); Escherichia coli [Banjanac 2009]
- 0.00185 mM for N7-pentyl-N7-(1-(naphthalen-1-yl)ethyl)pyrimido[4,5-d]pyrimidine-2,4,7-triamine (pH 7.0, 37°C); Escherichia coli [Banjanac 2009]
- 0.0019 mM for (E)-5-[2-(2-methoxyphenyl)prop-1-en-1-yl]furo[2,3-d]pyrimidine-2,4-diamine (pH 7.4, 37°C); Homo sapiens [Gangjee 2009a]
- 0.002 mM for 4-((2,4-diaminopteridin-6-yl)methylamino)benzenesulfonic acid (30°C, pH not specified in the publication); Lacticaseibacillus casei [Marques 2010]
- 0.002 mM for 6-([phenyl(prop-2-en-1-yl)amino]methyl)pteridine-2,4-diamine (pH 7.0, 37°C); Homo sapiens [Banjanac 2009]
- 0.002 mM for N7-(2-aminoethyl)-N7-(1-(naphthalen-1-yl)ethyl)pyrimido[4,5-d]pyrimidine-2,4,7-triamine (pH 7.0, 37°C); Escherichia coli [Banjanac 2009]
- 0.002 mM for N7-[1-(1-benzothiophen-3-yl)ethyl]-N7-ethylpyrimido[4,5-d]pyrimidine-2,4,7-triamine (pH 7.0, 37°C); Homo sapiens [Banjanac 2009]
- 0.002 mM for N7-[1-(1-benzothiophen-3-yl)ethyl]-N7-methylpyrimido[4,5-d]pyrimidine-2,4,7-triamine (pH 7.0, 37°C); Homo sapiens [Banjanac 2009]
- 0.0021 mM for trimetrexate (pH 7.0); Trypanosoma cruzi [Schormann 2008]
- 0.0022 mM for 6-[(phenylamino)methyl]pteridine-2,4-diamine (pH 7.0, 37°C); Escherichia coli [Banjanac 2009]
- 0.0022 mM for methyl 4-([(2,4-diaminopteridin-6-yl)methyl](methyl)amino)benzoate (pH 7.0, 37°C); Escherichia coli [Banjanac 2009]
- 0.0022 mM for N7-[1-(4-chloronaphthalen-1-yl)ethyl]-N7-(cyclopropylmethyl)pyrimido[4,5-d]pyrimidine-2,4,7-triamine (pH 7.0, 37°C); Escherichia coli [Banjanac 2009]
- 0.0023 mM for 6-[[(2,5-diethoxyphenyl)amino]methyl]-5-methylpyrido[2,3-d]pyrimidine-2,4-diamine (pH 7.0); Homo sapiens [Schormann 2008]
- 0.00233 mM for 6-(2-(5H-dibenzo[b,f]azepin-5-yl)ethoxy)pyrimidine-2,4-diamine (37°C, pH not specified in the publication); Mycobacterium avium [Bag 2010]
- 0.0024 mM for 6-[[(2,5-dimethoxyphenyl)amino]methyl]-5-(methoxymethyl)pyrido[2,3-d]pyrimidine-2,4-diamine; Mycobacterium avium [Bag 2009]
- 0.00248 mM for pyrimethamine (mutant N51I/C59R/S108N/I164L/K96N, pH 7.0); Plasmodium falciparum [Japrung 2007]
- 0.0025 mM for 2-amino-6-methyl-5-(pyridin-4-ylsulfanyl)thieno[2,3-d]pyrimidin-4(3H)-one; Homo sapiens [Gangjee 2008c]
- 0.0025 mM for 4-((2,4-diaminopteridin-6-yl)methylamino)benzenesulfonamide (30°C, pH not specified in the publication); Lacticaseibacillus casei [Marques 2010]
- 0.0025 mM for N7-[2-(cyclohex-2-en-1-yl)ethyl]-N7-(1-(naphthalen-1-yl)ethyl)pyrimido[4,5-d]pyrimidine-2,4,7-triamine (pH 7.0, 37°C); Escherichia coli [Banjanac 2009]
- 0.0026 mM for 2-amino-5-[(4-fluorophenyl)sulfanyl]-6-methylthieno[2,3-d]pyrimidin-4(3H)-one; Homo sapiens [Gangjee 2008c]
- 0.0027 mM for 6-[(4-bromophenyl)sulfanyl]-5-ethyl-7H-pyrrolo[2,3-d]pyrimidine-2,4-diamine (pH and temperature not specified in the publication); Homo sapiens [Garro Martinez 2017]
- 0.00273 mM for 4-((5,7-diaminopyrimido[4,5-d]pyrimidin-2-yl)(1-(naphthalen-1-yl)ethyl)amino)butanoic acid (pH 7.0, 37°C); Escherichia coli [Banjanac 2009]
- 0.0028 mM for 2-amino-5-[(3,4-dichlorophenyl)sulfanyl]-6-methylthieno[2,3-d]pyrimidin-4(3H)-one; Escherichia coli, Homo sapiens [Gangjee 2008c]
- 0.0028 mM for 2-amino-5-[(3,5-dichlorophenyl)sulfanyl]-6-methylthieno[2,3-d]pyrimidin-4(3H)-one; Escherichia coli [Gangjee 2008c]
- 0.0028 mM for 6-[(3,4-dichlorophenyl)sulfanyl]-5-ethyl-7H-pyrrolo[2,3-d]pyrimidine-2,4-diamine (pH and temperature not specified in the publication); Homo sapiens [Garro Martinez 2017]
- 0.0028 mM for N7-(4-aminobutyl)-N7-(1-(naphthalen-1-yl)ethyl)pyrimido[4,5-d]pyrimidine-2,4,7-triamine (pH 7.0, 37°C); Homo sapiens [Banjanac 2009]
- 0.002898 mM for 4-((5-[(2,4-diaminopyrimidin-5-yl)methyl]-2,3-dimethoxyphenyl)ethynyl)benzoic acid (pH 7.0); Homo sapiens [Schormann 2008]
- 0.0029 mM for 2-amino-6-methyl-5-(2-naphthylsulfanyl)thieno[2,3-d]pyrimidin-4(3H)-one; Homo sapiens [Gangjee 2008c]
- 0.0029 mM for 5-ethyl-6-[(4-methoxyphenyl)sulfanyl]-7H-pyrrolo[2,3-d]pyrimidine-2,4-diamine (pH and temperature not specified in the publication); Homo sapiens [Garro Martinez 2017]
- 0.0029 mM for 5-ethyl-6-[(naphthalen-1-yl)sulfanyl]-7H-pyrrolo[2,3-d]pyrimidine-2,4-diamine (pH and temperature not specified in the publication); Homo sapiens [Garro Martinez 2017]
- 0.003 mM for N7-(5-aminopentyl)-N7-(1-(naphthalen-1-yl)ethyl)pyrimido[4,5-d]pyrimidine-2,4,7-triamine (pH 7.0, 37°C); Escherichia coli [Banjanac 2009]
- 0.003 mM for N7-[1-(2-ethylnaphthalen-1-yl)ethyl]-N7-methylpyrimido[4,5-d]pyrimidine-2,4,7-triamine (pH 7.0, 37°C); Escherichia coli [Banjanac 2009]
- 0.0031 mM for methotrexate (mutant F31R/Q35E, pH 7.6, 23°C); Homo sapiens [Volpato 2007]
- 0.0032 mM for 2,4-diamino-5-(3-phenylprop-1-ynyl)-6-ethylpyrimidine (pH 7.0, 25°C); Bacillus anthracis [Beierlein 2008]
- 0.0032 mM for 2,4-diamino-5-[3-(2,5-dimethoxyphenyl)prop-1-ynyl]pyrimidine (pH 7.0, 25°C); Homo sapiens [Beierlein 2008]
- 0.0032 mM for 5-[(R/S)-2-(2'-methoxyphenyl)-3-methylbutyl]furo[2,3-d]-pyrimidine-2,4-diamine (pH 7.4, 37°C); Mus musculus [Gangjee 2009a]
- 0.0032 mM for N7-ethyl-N7-(1-[tricyclo[4.4.0.02,5]deca-1(10),2(5),6,8-tetraen-8-yl]ethyl)pyrimido[4,5-d]pyrimidine-2,4,7-triamine (pH 7.0, 37°C); Escherichia coli [Banjanac 2009]
- 0.0033 mM for N7-(2-propoxyethyl)-N7-(1-(naphthalen-1-yl)ethyl)pyrimido[4,5-d]pyrimidine-2,4,7-triamine (pH 7.0, 37°C); Escherichia coli [Banjanac 2009]
- 0.00335 mM for 6-(2-(5H-dibenzo[b,f]azepin-5-yl)ethoxy)pyrimidine-2,4-diamine (37°C, pH not specified in the publication); Toxoplasma gondii [Bag 2010]
- 0.0034 mM for 5-((methyl(naphthalen-1-yl)amino)methyl)pyrimidine-2,4-diamine (37°C, pH not specified in the publication); Toxoplasma gondii [Bag 2010]
- 0.0034 mM for N7-[3-(2-methylpropoxy)propyl]-N7-(1-(naphthalen-1-yl)ethyl)pyrimido[4,5-d]pyrimidine-2,4,7-triamine (pH 7.0, 37°C); Escherichia coli [Banjanac 2009]
- 0.00347 mM for pyrimethamine (mutant N51I/C59R/S108N/I164L/I150V/N182I/N201D, pH 7.0); Plasmodium falciparum [Japrung 2007]
- 0.0035 mM for 2-amino-4-oxo-6-methyl-5-phenylsulfanylthieno[2,3-d]pyrimidine; Homo sapiens [Gangjee 2008c]
- 0.0035 mM for 2-amino-5-(4-methoxybenzyl)-6-methyl-3,5-dihydro-4H-pyrrolo[3,2-d]pyrimidin-4-one; Toxoplasma gondii [Gangjee 2008b]
- 0.0035 mM for methotrexate (mutant F31R/F34T/Q35R, pH 7.6, 23°C); Homo sapiens [Volpato 2007]
- 0.0035 mM for N7-(3-ethoxypropyl)-N7-(1-(naphthalen-1-yl)ethyl)pyrimido[4,5-d]pyrimidine-2,4,7-triamine (pH 7.0, 37°C); Escherichia coli [Banjanac 2009]
- 0.0035 mM for N7-(cyclopropylmethyl)-N7-[1-(4-methylnaphthalen-1-yl)ethyl]pyrimido[4,5-d]pyrimidine-2,4,7-triamine (pH 7.0, 37°C); Escherichia coli [Banjanac 2009]
- 0.0035 mM for N7-methyl-N7-[tricyclo[4.4.0.02,5]deca-1(10),2(5),6,8-tetraen-7-ylmethyl]pyrimido[4,5-d]pyrimidine-2,4,7-triamine (pH 7.0, 37°C); Escherichia coli [Banjanac 2009]
- 0.0037 mM for 5-[(R/S)-2-cyclopropyl-2-(2'-methoxyphenyl)ethyl]furo-[2,3-d]pyrimidine-2,4-diamine (pH 7.4, 37°C); Mus musculus [Gangjee 2009a]
- 0.0038 mM for N6-(2,5-dimethoxybenzyl)pyrido[2,3-d]pyrimidine-2,4,6-triamine; Pneumocystis carinii [Gangjee 2008d]
- 0.0039 mM for (E)-5-[2-(2-methoxyphenyl)prop-1-en-1-yl]furo[2,3-d]pyrimidine-2,4-diamine (pH 7.4, 37°C); Mus musculus [Gangjee 2009a]
- 0.0039 mM for 6-methyl-5-[3-(3,4,5-trimethoxyphenyl)pent-1-yn-1-yl]pyrimidine-2,4-diamine (pH 7.0, 25°C, mutant F98Y); Staphylococcus aureus [Frey 2009]
- 0.0039 mM for N7-(5-aminopentyl)-N7-(1-(naphthalen-1-yl)ethyl)pyrimido[4,5-d]pyrimidine-2,4,7-triamine (pH 7.0, 37°C); Homo sapiens [Banjanac 2009]
- 0.004 mM for N7-butyl-N7-(1-(naphthalen-1-yl)ethyl)pyrimido[4,5-d]pyrimidine-2,4,7-triamine (pH 7.0, 37°C); Homo sapiens [Banjanac 2009]
- 0.004 mM for N7-cyclopropyl-N7-(1-(naphthalen-2-yl)ethyl)pyrimido[4,5-d]pyrimidine-2,4,7-triamine (pH 7.0, 37°C); Escherichia coli [Banjanac 2009]
- 0.0041 mM for 3-(2,4-diamino-6-methylpyrimidin-5-yl)-1-(3,4,5-trimethoxyphenyl)prop-2-yn-1-ol (pH 7.0, 25°C, mutant F98Y); Staphylococcus aureus [Frey 2009]
- 0.0041 mM for 5-[(Z/E)-2-(2'-methoxyphenyl)-3-methylbut-1-en-1-yl]-furo[2,3-d]pyrimidine-2,4-diamine (pH 7.4, 37°C); Mus musculus [Gangjee 2009a]
- 0.0042 mM for 5-[(Z/E)-2-(2'-methoxyphenyl)-3-methylpent-1-en-1-yl]-furo[2,3-d]pyrimidine-2,4-diamine (pH 7.4, 37°C); Mus musculus [Gangjee 2009a]
- 0.0043 mM for pemetrexed (mutant V115C, pH 7.6, 23°C); Homo sapiens [Fossati 2008]
- 0.0044 mM for methotrexate (mutant F31A/F34V/Q35H, pH 7.6, 23°C); Homo sapiens [Volpato 2007]
- 0.0045 mM for methotrexate (mutant F31R/F34T/Q35S, pH 7.6, 23°C); Homo sapiens [Volpato 2007]
- 0.0046 mM for 5-[(Z/E)-2-cyclopropyl-2-(2'-methoxyphenyl)vinyl]furo-[2,3-d]pyrimidine-2,4-diamine (pH 7.4, 37°C); Mus musculus [Gangjee 2009a]
- 0.0046 mM for 6-[(phenylamino)methyl]pteridine-2,4-diamine (pH 7.0, 37°C); Homo sapiens [Banjanac 2009]
- 0.0046 mM for N6-(2,5-dimethoxybenzyl)quinazoline-2,4,6-triamine; Pneumocystis carinii [Gangjee 2008d]
- 0.0048 mM for N7-(4-aminobutyl)-N7-(1-(naphthalen-1-yl)ethyl)pyrimido[4,5-d]pyrimidine-2,4,7-triamine (pH 7.0, 37°C); Escherichia coli [Banjanac 2009]
- 0.0048 mM for trimethoprim (IC50: 0.0048 mM); Moritella profunda [Xu 2003]
- 0.0049 mM for N7-(2-ethoxyethyl)-N7-(1-(naphthalen-1-yl)ethyl)pyrimido[4,5-d]pyrimidine-2,4,7-triamine (pH 7.0, 37°C); Homo sapiens [Banjanac 2009]
- 0.005 mM for 5-[(R/S)-2-cyclopropyl-2-(2'-methoxyphenyl)ethyl]furo-[2,3-d]pyrimidine-2,4-diamine (pH 7.4, 37°C); Homo sapiens [Gangjee 2009a]
- 0.0051 mM for 5-[(R/S)-2-(2'-methoxyphenyl)-3-methylbutyl]furo[2,3-d]-pyrimidine-2,4-diamine (pH 7.4, 37°C); Homo sapiens [Gangjee 2009a]
- 0.0055 mM for 2,4-diamino-5-[3-(2,5-dimethoxyphenyl)prop-1-ynyl]-6-npropylpyrimidine (pH 7.0, 25°C); Bacillus anthracis [Beierlein 2008]
- 0.0056 mM for 2-amino-5-[(3,5-dichlorophenyl)sulfanyl]-6-methylthieno[2,3-d]pyrimidin-4(3H)-one; Homo sapiens [Gangjee 2008c]
- 0.00571 mM for 3-(2,4-diamino-6-methylpyrimidin-5-yl)-1-(3,4,5-trimethoxyphenyl)prop-2-yn-1-ol; Homo sapiens [Liu 2009]
- 0.0058 mM for 5-ethyl-6-[(4-nitrophenyl)sulfanyl]-7H-pyrrolo[2,3-d]pyrimidine-2,4-diamine (pH and temperature not specified in the publication); Homo sapiens [Garro Martinez 2017]
- 0.0058 mM for 6-[(2,5-dimethoxyphenyl)sulfanyl]-5-ethyl-7H-pyrrolo[2,3-d]pyrimidine-2,4-diamine (pH and temperature not specified in the publication); Homo sapiens [Garro Martinez 2017]
- 0.006 mM for 5-((5H-dibenzo[b,f]azepin-5-yl)methyl)pyrimidine-2,4-diamine (37°C, pH not specified in the publication); Mycobacterium avium [Bag 2010]
- 0.006 mM for 5-ethyl-6-[(naphthalen-2-yl)sulfanyl]-7H-pyrrolo[2,3-d]pyrimidine-2,4-diamine (pH and temperature not specified in the publication); Homo sapiens [Garro Martinez 2017]
- 0.00613 mM for 5-[3-(2-methoxy-2',6'-dimethylbiphenyl-4-yl)but-1-yn-1-yl]-6-methylpyrimidine-2,4-diamine (pH 7.0, 25°C, mutant F98Y); Staphylococcus aureus [Frey 2009]
- 0.0062 mM for 2-[(3-[3-[(2,4-diaminopyrimidin-5-yl)methyl]-4-methoxyphenyl]prop-2-yn-1-yl)oxy]benzoic acid (pH 7.0); Homo sapiens [Schormann 2008]
- 0.0064 mM for 5-[(Z/E)-2-(2'-methoxyphenyl)-3-methylbut-1-en-1-yl]-furo[2,3-d]pyrimidine-2,4-diamine (pH 7.4, 37°C); Homo sapiens [Gangjee 2009a]
- 0.0066 mM for permetrexed; Homo sapiens [Gangjee 2008c]
- 0.0068 mM for (4-(1-[(5,7-diaminopyrimido[4,5-d]pyrimidin-2-yl)(methyl)amino]ethyl)phenyl)methanol (pH 7.0, 37°C); Escherichia coli [Banjanac 2009]
- 0.0068 mM for trimethoprim; Toxoplasma gondii [Gangjee 2008c]
- 0.0068 mM for trimethoprim (pH 7.0, 37°C); Toxoplasma gondii [Gangjee 2009b]
- 0.0069 mM for 5-[3-(2,5-dimethoxyphenyl)prop-1-yn-1-yl]pyrimidine-2,4-diamine (pH 7.0, 25°C, mutant F98Y); Staphylococcus aureus [Frey 2009]
- 0.00726 mM for 1-(4-chlorophenyl)-6-propyl-1,6-dihydro-1,3,5-triazine-2,4-diamine (pH 3.7, 22°C, recombinant enzyme); Trypanosoma brucei brucei [Tassone 2021]
- 0.0073 mM for raltitrexed (pH 6, 25°C); Brugia malayi [Tobias 2018]
- 0.00759 mM for 6,6-dimethyl-1-[3-(4-phenylbutyl)phenyl]-1,6-dihydro-1,3,5-triazine-2,4-diamine (pH 7.3, 22°C); Escherichia coli [Srinivasan 2015a]
- 0.0078 mM for (2,4-diaminopyrimidin-5-yl)methyl naphthalene-2-sulfonate (37°C, pH not specified in the publication); Pneumocystis carinii [Bag 2010]
- 0.0078 mM for N7-[2-(cyclohex-2-en-1-yl)ethyl]-N7-(1-(naphthalen-1-yl)ethyl)pyrimido[4,5-d]pyrimidine-2,4,7-triamine (pH 7.0, 37°C); Homo sapiens [Banjanac 2009]

References:
[Zolli-Juran 2003] Zolli-Juran, M.; Cechetto, J.D.; Hartlen, R.; Daigle, D.M.; Brown, E.D. High throughput screening identifies novel inhibitors of Escherichia coli dihydrofolate reductase that are competitive with dihydrofolate (2003), Bioorg. Med. Chem. Lett., 13, 2493-2496.
[Xu 2003] Xu, Y.; Feller, G.; Gerday, C.; Glansdorff, N. Moritella cold-active dihydrofolate reductase: are there natural limits to optimization of catalytic efficiency at low temperature? (2003), J. Bacteriol., 185, 5519-5526.
[Redecke 2007] Redecke, L.; Brehm, M.A.; Bredehorst, R. Cloning and characterization of dihydrofolate reductase from a facultative alkaliphilic and halotolerant bacillus strain (2007), Extremophiles, 11, 75-83.
[Japrung 2007] Japrung, D.; Leartsakulpanich, U.; Chusacultanachai, S.; Yuthavong, Y. Conflicting requirements of Plasmodium falciparum dihydrofolate reductase mutations conferring resistance to pyrimethamine-WR99210 combination (2007), Antimicrob. Agents Chemother., 51, 4356-4360.
[Fossati 2008] Fossati, E.; Volpato, J.P.; Poulin, L.; Guerrero, V.; Dugas, D.A.; Pelletier, J.N. 2-tier bacterial and in vitro selection of active and methotrexate-resistant variants of human dihydrofolate reductase (2008), J. Biomol. Screen., 13, 504-514.
[da Cunha 2008] da Cunha, E.F.; Ramalho, T.C.; Reynolds, R.C. Binding mode analysis of 2,4-diamino-5-methyl-5-deaza-6-substituted pteridines with Mycobacterium tuberculosis and human dihydrofolate reductases (2008), J. Biomol. Struct. Dyn., 25, 377-385.
[Gangjee 2008a] Gangjee, A.; Jain, H.D.; Queener, S.F.; Kisliuk, R.L. The effect of 5-alkyl modification on the biological activity of pyrrolo[2,3-d]pyrimidine containing classical and nonclassical antifolates as inhibitors of dihydrofolate reductase and as antitumor and/or antiopportunistic infection agents (2008), J. Med. Chem., 51, 4589-4600.
[Gangjee 2008b] Gangjee, A.; Li, W.; Yang, J.; Kisliuk, R.L. Design, synthesis, and biological evaluation of classical and nonclassical 2-amino-4-oxo-5-substituted-6-methylpyrrolo[3,2-d]pyrimidines as dual thymidylate synthase and dihydrofolate reductase inhibitors (2008), J. Med. Chem., 51, 68-76.
[Volpato 2007] Volpato, J.P.; Fossati, E.; Pelletier, J.N. Increasing methotrexate resistance by combination of active-site mutations in human dihydrofolate reductase (2007), J. Mol. Biol., 373, 599-611.
[Schormann 2008] Schormann, N.; Senkovich, O.; Walker, K.; Wright, D.L.; Anderson, A.C.; Rosowsky, A.; Ananthan, S.; Shinkre, B.; Velu, S.; Chattopadhyay, D. Structure-based approach to pharmacophore identification, in silico screening, and three-dimensional quantitative structure-activity relationship studies for inhibitors of Trypanosoma cruzi dihydrofolate reductase function (2008), Proteins, 73, 889-901.
[Gangjee 2008c] Gangjee, A.; Qiu, Y.; Li, W.; Kisliuk, R.L. Potent dual thymidylate synthase and dihydrofolate reductase inhibitors: classical and nonclassical 2-amino-4-oxo-5-arylthio-substituted-6-methylthieno[2,3-d]pyrimidine antifolates (2008), J. Med. Chem., 51, 5789-5797.
[Beierlein 2009] Beierlein, J.M.; Deshmukh, L.; Frey, K.M.; Vinogradova, O.; Anderson, A.C. The solution structure of Bacillus anthracis dihydrofolate reductase yields insight into the analysis of structure-activity relationships for novel inhibitors (2009), Biochemistry, 48, 4100-4108.
[Gangjee 2009a] Gangjee, A.; Li, W.; Lin, L.; Zeng, Y.; Ihnat, M.; Warnke, L.A.; Green, D.W.; Cody, V.; Pace, J.; Queener, S.F. Design, synthesis, and X-ray crystal structures of 2,4-diaminofuro[2,3-d]pyrimidines as multireceptor tyrosine kinase and dihydrofolate reductase inhibitors (2009), Bioorg. Med. Chem., 17, 7324-7336.
[Liu 2009] Liu, J.; Bolstad, D.B.; Smith, A.E.; Priestley, N.D.; Wright, D.L.; Anderson, A.C. Probing the active site of Candida glabrata dihydrofolate reductase with high resolution crystal structures and the synthesis of new inhibitors (2009), Chem. Biol. Drug Des., 73, 62-74.
[Banjanac 2009] Banjanac, M.; Tatic, I.; Ivezic, Z.; Tomic, S.; Dumic, J. Pyrimido-pyrimidines: A novel class of dihydrofolate reductase inhibitors (2009), Food Technol. Biotechnol., 47, 236-245.
[Gangjee 2008d] Gangjee, A.; Adair, O.O.; Pagley, M.; Queener, S.F. N9-substituted 2,4-diaminoquinazolines: synthesis and biological evaluation of lipophilic inhibitors of Pneumocystis carinii and Toxoplasma gondii dihydrofolate reductase (2008), J. Med. Chem., 51, 6195-6200.
[Beierlein 2008] Beierlein, J.M.; Frey, K.M.; Bolstad, D.B.; Pelphrey, P.M.; Joska, T.M.; Smith, A.E.; Priestley, N.D.; Wright, D.L.; Anderson, A.C. Synthetic and crystallographic studies of a new inhibitor series targeting Bacillus anthracis dihydrofolate reductase (2008), J. Med. Chem., 51, 7532-7540.
[Gangjee 2009b] Gangjee, A.; Li, W.; Kisliuk, R.L.; Cody, V.; Pace, J.; Piraino, J.; Makin, J. Design, synthesis, and X-ray crystal structure of classical and nonclassical 2-amino-4-oxo-5-substituted-6-ethylthieno[2,3-d]pyrimidines as dual thymidylate synthase and dihydrofolate reductase inhibitors and as potential antitumor agents (2009), J. Med. Chem., 52, 4892-4902.
[Frey 2009] Frey, K.M.; Liu, J.; Lombardo, M.N.; Bolstad, D.B.; Wright, D.L.; Anderson, A.C. Crystal structures of wild-type and mutant methicillin-resistant Staphylococcus aureus dihydrofolate reductase reveal an alternate conformation of NADPH that may be linked to trimethoprim resistance (2009), J. Mol. Biol., 387, 1298-1308.
[Bag 2009] Bag, S.; Tawari, N.; Degani, M. Insight into inhibitory activity of mycobacterial dihydrofolate reductase inhibitors by in-silico molecular modeling approaches (2009), QSAR Comb. Sci., 28, 296-311.
[Lee 2010] Lee, J.; Yennawar, N.H.; Gam, J.; Benkovic, S.J. Kinetic and structural characterization of dihydrofolate reductase from Streptococcus pneumoniae (2010), Biochemistry, 49, 195-206.
[Bag 2010] Bag, S.; Tawari, N.R.; Degani, M.S.; Queener, S.F. Design, synthesis, biological evaluation and computational investigation of novel inhibitors of dihydrofolate reductase of opportunistic pathogens (2010), Bioorg. Med. Chem., 18, 3187-3197.
[Schormann 2010] Schormann, N.; Velu, S.E.; Murugesan, S.; Senkovich, O.; Walker, K.; Chenna, B.C.; Shinkre, B.; Desai, A.; Chattopadhyay, D. Synthesis and characterization of potent inhibitors of Trypanosoma cruzi dihydrofolate reductase (2010), Bioorg. Med. Chem., 18, 4056-4066.
[Marques 2010] Marques, S.M.; Enyedy, E.A.; Supuran, C.T.; Krupenko, N.I.; Krupenko, S.A.; Santos, M.A. Pteridine-sulfonamide conjugates as dual inhibitors of carbonic anhydrases and dihydrofolate reductase with potential antitumor activity (2010), Bioorg. Med. Chem., 18, 5081-5089.
[Paulsen 2013] Paulsen, J.L.; Viswanathan, K.; Wright, D.L.; Anderson, A.C. Structural analysis of the active sites of dihydrofolate reductase from two species of Candida uncovers ligand-induced conformational changes shared among species (2013), Bioorg. Med. Chem. Lett., 23, 1279-1284.
[Lamb 2014] Lamb, K.M.; Lombardo, M.N.; Alverson, J.; Priestley, N.D.; Wright, D.L.; Anderson, A.C. Crystal structures of Klebsiella pneumoniae dihydrofolate reductase bound to propargyl-linked antifolates reveal features for potency and selectivity (2014), Antimicrob. Agents Chemother., 58, 7484-7491 .
[Osorio 2013] Osorio, E.; Aguilera, C.; Naranjo, N.; Mari­n, M.; Muskus, C. Biochemical characterization of the bifunctional enzyme dihydrofolate reductase-thymidylate synthase from Leishmania (Viannia) and its evaluation as a drug target (2013), Biomedica, 33, 393-401 .
[Srinivasan 2015a] Srinivasan, B.; Tonddast-Navaei, S.; Skolnick, J. Ligand binding studies, preliminary structure-activity relationship and detailed mechanistic characterization of 1-phenyl-6,6-dimethyl-1,3,5-triazine-2,4-diamine derivatives as inhibitors of Escherichia coli dihydrofolate reductase (2015), Eur. J. Med. Chem., 103, 600-614 .
[Garro Martinez 2017] Garro Martinez, J.; Andrada, M.; Vega-Hissi, E.; Garibotto, F.; Nogueras, M.; Rodri­guez, R.; Cobo, J.; Enriz, R.; Estrada, M. Dihydrofolate reductase inhibitors a quantitative structure-activity relationship study using 2D-QSAR and 3D-QSAR methods (2017), Med. Chem. Res., 26, 247-261 .
[Tassone 2021] Tassone, G.; Landi, G.; Linciano, P.; Francesconi, V.; Tonelli, M.; Tagliazucchi, L.; Costi, M.P.; Mangani, S.; Pozzi, C. Evidence of pyrimethamine and cycloguanil analogues as dual inhibitors of Trypanosoma brucei pteridine reductase and dihydrofolate reductase (2021), Pharmaceuticals, 14, 636 .
[Tobias 2018] Tobias, A.M.; Toska, D.; Lange, K.; Eck, T.; Bhat, R.; Janson, C.A.; Rotella, D.P.; Gubler, U.; Goodey, N.M. Expression, purification, and inhibition profile of dihydrofolate reductase from the filarial nematode Wuchereria bancrofti (2018), PLoS ONE, 13, e0197173 .